Organism: Pseudomonas aeruginosa PAO1
Location: Cytoplasmic
General function: primary metabolic process

## Gene Ontology
Process: primary metabolic process

Protein: conserved hypothetical protein (PA4463); also called yhbH